Target: PCDHGA4
Organism: Homo sapiens
Identifier: Q9Y5G9
Protein name: Protocadherin gamma-A4

Regulation collected from pathway and interaction resources:
1. PCDHGA4 (Protocadherin gamma-A4) acts on PCDHGA4 [CellChatDB; PMID 32694982, 35253643]
2. PCDHA10 (Protocadherin alpha-10) activates PCDHGA4 [SIGNOR; PMID 16697637]
3. PCDHA2 (Protocadherin alpha-2) activates PCDHGA4 [SIGNOR; PMID 16697637]
4. AR (Androgen receptor) regulates transcription of PCDHGA4 [HTRIdb; PMID 20610535]

Intercellular roles and location: adhesion, cell adhesion, cell surface, cell surface ligand, intracellular, plasma membrane, plasma membrane transmembrane, receptor, transmembrane